Mitochondrial autophagy in neural function, neurodegenerative disease, neuron cell death, and aging
Mitochondrial autophagy in neural function, neurodegenerative disease, neuron cell death, and aging. Yakup Batlevi, et al. Neurobiol Dis. ;43(1):46-51. PMC3096708, Figure 1

PINK1 is present on mitochondria normally, but upon mitochondrial depolarization, PINK1 rapidly accumulates on mitochondria. This is followed by recruitment of Parkin, and the subsequent poly-ubiquitination of an unknown target protein by Parkin. Poly-ubiquitinated mitochondria are shuttled to developing autophagosomes through an interaction between the poly-ubiquitin chain, p62, and LC3 on the autophagosome membrane. Once inside an autophagosome, depolarized mitochondria can be degraded by lysosomes, when autophagosome-lysosome fusion occurs (not shown). In Parkinson’s disease caused by recessive PINK1 or Parkin mutations, depolarized mitochondria are no longer efficiently degraded by this pathway, contributing to the hallmark mitochondrial dysfunction observed in this disorder.PAS = Pre-autophagosomal structure
